FoxO-1-CD36 and Notch signaling in tumor-associated endothelial cells (TAECs) and cancer stem cells (CSCs)
Heterogeneity of Vascular Endothelial Cells, De Novo Arteriogenesis and Therapeutic Implications in Pancreatic Neuroendocrine Tumors. Bin Ren, et al. J Clin Med. 2019 Nov;8(11):1980. PMC6912347, F2

FoxO-1-CD36 and Notch signaling in tumor-associated endothelial cells (TAECs) and cancer stem cells (CSCs). Targeting both the FoxO1-CD36 signaling and Notch pathway may inhibit TAECs and attenuate maintenance and self-renewal of CSCs. Shown in this figure are the upregulated CD36 expression in both TAECs and CSCs via FoxO1. Whereas, the Notch pathway may upregulate arteriogenic genes or Notch ligands in TAECs, thus promoting interactions between TAECs and CSCs. Inhibition of CD36 may attenuate the generation of metastatic CSCs. Combined inhibition of the Notch pathway with CD36 signaling, both arteriogenic TAECs and CSCs will be targeted, subsequently leading to tumor regression and inhibition of tumor metastasis.

Automatic matches of the figure's words to Homo sapiens gene names (unchecked): FOXO1, NOTCH2, NOTCH4, NOTCH1, NOTCH3, EVI2B
